glutaric acid
Mus musculus, Comparative Toxicogenomics Database, MeSH C035736

Interactions in context:
- LEPR affects the abundance of glutaric acid (PMID 20567778)
- [NR1I2 protein affects the susceptibility to Pregnenolone Carbonitrile] which affects the abundance of glutaric acid (PMID 38971454)
